3,5,7,9,11,13-hexaoxotetradecanoyl-[ACP] = dehydrocitreoisocoumarin + holo-[ACP] + H2O
Rhea reaction RHEA:64492

Left side:
- 3,5,7,9,11,13-hexaoxotetradecanoyl-[ACP]: GENERIC:15846; reactive part O-[S-(3,5,7,9,11,13-hexaoxotetradecanoyl)pantetheine-4'-phosphoryl]serine residue (CHEBI:142800)
Right side:
- dehydrocitreoisocoumarin: CHEBI:155857; formula C14H12O6, charge 0; SMILES CC(=O)CC(=O)Cc1cc2cc(O)cc(O)c2c(=O)o1
- holo-[ACP]: GENERIC:9685; reactive part O-(pantetheine-4'-phosphoryl)-L-serine residue (CHEBI:64479)
- H2O [water]: CHEBI:15377; formula H2O, charge 0; SMILES O
Reaction SMILES (left to right): *N[C@@H](COP(=O)([O-])OCC(C)(C)[C@@H](O)C(=O)NCCC(=O)NCCSC(=O)CC(=O)CC(=O)CC(=O)CC(=O)CC(=O)CC(C)=O)C(*)=O>>CC(=O)CC(=O)CC1=CC2=CC(O)=CC(O)=C2C(=O)O1.*N[C@@H](COP(=O)([O-])OCC(C)(C)[C@@H](O)C(=O)NCCC(=O)NCCS)C(*)=O.[H]O[H]
Status: approved, chemically balanced.

Enzymes curated in Swiss-Prot (5 proteins, 5 organisms):
- Aspergillus nidulans (strain FGSC A4 / ATCC 38163 / CBS 112.46 / NRRL 194 / M139) (Emericella nidulans): ndlB, Thioesterase ndlB (Q5AXB0; physiological direction left-to-right; experimental; PMID:22510154)
- Aspergillus oryzae (strain ATCC 42149 / RIB 40) (Yellow koji mold): diaB, Thioesterase diaB (Q2U887; physiological direction left-to-right; experimental; PMID:33957045)
- Penicillium nalgiovense: ngvB, Thioesterase ngvB (A0A1V6YVH0; physiological direction left-to-right; experimental; PMID:33957045)
- Trichoderma harzianum (strain CBS 226.95 / KCTC 16976) (Green mold) (Hypocrea lixii): hznB, Thioesterase hznB (A0A2T4A563; physiological direction left-to-right; experimental; PMID:33957045)
- Trichoderma reesei (strain QM6a) (Filamentous fungus) (Hypocrea jecorina): dia2, Thioesterase dia2 (G0RVB4; physiological direction left-to-right; curator inference; PMID:42346533)

Literature: PMID:22510154
